Dihydroxyacetone kinase 2 (DAK2, YFL053W, UniProt P43550); also called DHA kinase 2, Glycerone kinase 2

Organism: Saccharomyces cerevisiae S288C
EC: 2.7.1.28, 2.7.1.29
General function: Involved in glycerone kinase activity
Specific function: ATP + glycerone = ADP + glycerone phosphate

Pathways
Glycerol metabolism (PW002407); Glycerolipid metabolism (ec00561); Methane metabolism (ec00680)

Metabolites
Dihydroxyacetone; Adenosine triphosphate; Dihydroxyacetone phosphate; hydron; ADP; Glycerone phosphate

Gene Ontology
Function: adenyl nucleotide binding; adenyl ribonucleotide binding; ATP binding; kinase activity; glycerone kinase activity; catalytic activity; transferase activity; transferase activity, transferring phosphorus-containing groups; binding; nucleoside binding; purine nucleoside binding
Process: small molecule metabolic process; alcohol metabolic process; polyol metabolic process; alditol metabolic process; glycerol metabolic process; metabolic process

References
PMID 7670463, PMID 18407956